Organism: Homo sapiens
Category: Metabolite Pathway / Metabolic

## Steps
1. PS(11D5/11M5) => Carbon dioxide + PE(11D5/11M5); enzyme: Phosphatidylserine decarboxylase proenzyme (PISD)
2. S-Adenosylmethionine + PE(11D5/11M5) => S-Adenosylhomocysteine + PE-NMe(11D5/11M5); enzyme: Phosphatidylethanolamine N-methyltransferase (PEMT)
3. PE-NMe(11D5/11M5) + S-Adenosylmethionine => S-Adenosylhomocysteine + PE-NMe2(11D5/11M5); enzyme: Phosphatidylethanolamine N-methyltransferase (PEMT); EC 2.1.1.71
4. PE-NMe2(11D5/11M5) + S-Adenosylmethionine => S-Adenosylhomocysteine + PC(11D5/11M5); enzyme: Phosphatidylethanolamine N-methyltransferase (PEMT); EC 2.1.1.71
5. Ethanolamine + Adenosine triphosphate => Adenosine diphosphate + Hydrogen Ion + O-Phosphoethanolamine; enzyme: Choline kinase alpha (CHKA); EC 2.7.1.82
6. Cytidine triphosphate + O-Phosphoethanolamine => CDP-Ethanolamine + Pyrophosphate; enzyme: Ethanolamine-phosphate cytidylyltransferase (PCYT2); EC 2.7.7.14
7. CDP-Ethanolamine + DG(11D5/11M5/0:0) => Cytidine monophosphate + PE(11D5/11M5); enzyme: Choline/ethanolaminephosphotransferase 1 (CEPT1)
8. Choline + Adenosine triphosphate => Adenosine diphosphate + Phosphorylcholine; enzyme: Choline kinase alpha (CHKA)
9. Cytidine triphosphate + Phosphorylcholine => CDP-Choline + Pyrophosphate; enzyme: Choline-phosphate cytidylyltransferase A (PCYT1A); EC 2.7.7.15
10. CDP-Choline + DG(11D5/11M5/0:0) => Cytidine monophosphate + PC(11D5/11M5) + Hydrogen Ion; enzyme: Choline/ethanolaminephosphotransferase 1 (CEPT1)

## Proteins
Phosphatidylethanolamine N-methyltransferase (PEMT, Q9UBM1); Phosphatidylserine decarboxylase proenzyme (PISD, Q9UG56); Ethanolamine-phosphate cytidylyltransferase (PCYT2, Q99447); Choline/ethanolaminephosphotransferase 1 (CEPT1, Q9Y6K0); Choline kinase alpha (CHKA, P35790); Choline-phosphate cytidylyltransferase A (PCYT1A, P49585)

## Metabolites
Adenosine diphosphate; Adenosine triphosphate; CDP-Choline; CDP-Ethanolamine; Carbon dioxide; Choline; Cytidine monophosphate; Cytidine triphosphate; DG(11D5/11M5/0:0); Ethanolamine; Hydrogen Ion; O-Phosphoethanolamine; PC(11D5/11M5); PE(11D5/11M5); PE-NMe(11D5/11M5); PE-NMe2(11D5/11M5); PS(11D5/11M5); Phosphorylcholine; Pyrophosphate; S-Adenosylhomocysteine; S-Adenosylmethionine

## Summary
Phosphatidylcholines (PC) are a class of phospholipids that incorporate a phosphocholine headgroup into a diacylglycerol backbone. They are the most abundant phospholipid in eukaryotic cell membranes and has both structural and signalling roles. In eukaryotes, there exist two phosphatidylcholine biosynthesis pathways: the Kennedy pathway and the methylation pathway. The Kennedy pathway begins with the direct phosphorylation of free choline into phosphocholine followed by conversion into CDP-choline and subsequently phosphatidylcholine. It is the major synthesis route in animals. The methylation pathway involves the 3 successive methylations of phosphatidylethanolamine to form phosphatidylcholine. The first reaction of the Kennedy pathway involves the cytosol-localized enzyme choline/ethanolamine kinase catalyzing the conversion of choline into phosphocholine. Second, choline-phosphate cytidylyltransferase, localized to the endoplasmic reticulum membrane, catalyzes the conversion of phosphocholine to CDP-choline. Last, choline/ethanolaminephosphotransferase catalyzes phosphatidylcholine biosynthesis from CDP-choline. It requires either magnesium or manganese ions as cofactors. A parallel Kennedy pathway forms phosphatidylethanolamine from ethanolamine - the only difference being a different enzyme, ethanolamine-phosphate cytidylyltransferase, catalyzing the second step. Phosphatidylethanolamine is also synthesized from phosphatidylserine in the mitochondrial membrane by phosphatidylserine decarboxylase. Phosphatidylethanolamine funnels into the methylation pathway in which phosphatidylethanolamine N-methyltransferase (PEMT) then catalyzes three sequential N-methylation steps to convert phosphatidylethanolamine to phosphatidylcholine. PEMT uses S-adenosyl-L-methionine as a methyl donor.

## References
PMID 19915674, PMID 22791820, PMID 10893425, PMID 24387990, PMID 24387991, PMID 7918629, PMID 9083101, PMID 14702039

Pathway: Phosphatidylcholine Biosynthesis PC(11D5/11M5) (SMP0030256, PW031138)